# ssc-miR-215

Organism: Sus scrofa
Source: miRTarBase
Content: experimentally tested microRNA to target interactions; genes are those of the organism named

Repressed targets with strong evidence (3):
- PTPRU (protein tyrosine phosphatase receptor type U): Luciferase reporter assay, Western blotting, qRT-PCR; PMID 32906628
- NIPAL1 (NIPA like domain containing 1): Luciferase reporter assay, Western blotting, qRT-PCR; PMID 32906628
- EREG (epiregulin): Luciferase reporter assay, Western blotting, qRT-PCR; PMID 32906628
